Caption: Schematic of the predicted regulatory effect of GlbHLH5 in Ganoderma triterpenoids biosynthesis. The solid box represents the main pathway (MVA pathway) of Ganoderma triterpenoids. AACT, acetyl-CoA acetyltransferase; HMGS, 3-hydroxy-3-methylglutaryl-CoA synthase; HMGR, 3-hydroxy-3-methylglutaryl-CoA reductase, SQS, squalene synthase; SE, squalene monooxygenase; LS, lanosterol synthase.
Paper: Identification of a Novel Metabolic Target for Bioactive Triterpenoids Biosynthesis in Ganoderma lucidum. Juan Xu, et al. Front Microbiol. 2022;13:878110. PMC9125208, F8
Pathway figure: Identification of a Novel Metabolic Target for Bioactive Triterpenoids Biosynthesis in Ganoderma lucidum
